Relations of Homo sapiens PLD1 in Comparative Toxicogenomics Database, through Pathway Commons
This database curates links between chemicals and genes. Its gene-to-gene pairs are inferred by rule, often only because both genes are linked to the same chemical, so the cited papers may not show a direct effect.

PLD1 catalyses a step that precedes the step catalysed by ABCC4 [PMID 17640750, 22155354, 27659809]; APP [PMID 17640750, 28721267]; CGA [PMID 17640750, 21251947, 25016925]; CYP4A11 [PMID 17640750, 23747687]; EGFR [PMID 16213893, 17640750]; F2 [PMID 17640750, 26385185]; IL1B [PMID 11882577, 12681956, 15180920, 17605605, 17640750, 21878375 and 2 more]; IL4 [PMID 17640750, 19767084, 23688403]; PLA2G4A [PMID 8530346, 9140189, 9582313, 9761774, 12359733, 17640750 and 2 more]; PTGS2 [PMID 17640750, 18187276, 20850495, 21913898]; TNF [PMID 16784723, 17192516, 17640750, 18549505, 21334316, 32613688].
PLD1 changes the state of AKT1 [PMID 14640974]; ATF1 [PMID 12164941, 17640750]; ATF2 [PMID 26763395]; ATF3 [PMID 17640750, 30409902]; BAX [PMID 17640750]; CASP3 [PMID 17640750, 25094029]; CASP9 [PMID 17640750, 25094029]; CCL2 [PMID 17640750, 21913898]; CCL3 [PMID 17640750, 21913898]; CCL4 [PMID 17640750, 21913898]; CREB1 [PMID 12164941, 17640750]; CXCL10 [PMID 17640750, 21913898]; CXCL8 [PMID 17640750, 17709599, 18832182, 21533553, 23526216]; CYP19A1 [PMID 17640750, 19001523, 20351196, 30409902]; DDIT3 [PMID 17640750, 17709599]; EP300 [PMID 17640750, 30409902]; ESRRA [PMID 17640750, 20351196]; HIF1A [PMID 17640750, 30409902]; HPGD [PMID 17640750, 25526675]; IL12A [PMID 11369638, 17640750]; IL12B [PMID 11369638, 17640750]; IL13 [PMID 15788148, 17640750]; IL4 [PMID 15788148, 17640750]; IL5 [PMID 15788148, 17640750]; IL6 [PMID 15379866, 17640750, 20388727, 21533553, 21803157].
PLD1 changes the state of MAPK1 [PMID 11427526, 14640974]; MAPK3 [PMID 11427526, 14640974]; MMP9 [PMID 17640750, 19880272]; NR2F2 [PMID 17640750, 19001523]; NR5A1 [PMID 17640750, 19001523]; PARP1 [PMID 14640974, 17640750, 19289254]; PRKCD [PMID 14640974]; PTGDR [PMID 9579725, 17640750, 27636113]; PTGER1 [PMID 17640750, 20335389]; PTGER2 [PMID 17640750, 27636113, 30102254]; PTGER3 [PMID 17242161, 17640750, 30102254]; PTGS2 [PMID 12164941, 17640750]; PTK2 [PMID 12837940, 16396944, 17640750]; RPS6KB1 [PMID 14640974]; SIRT1 [PMID 17640750, 30409902]; STAR [PMID 17640750, 19001523]; TNF [PMID 15379866, 17640750, 20388727, 21803157, 21913898, 25866079]; TP53 [PMID 17640750, 18446786]; VEGFA [PMID 17640750, 18832182]; WT1 [PMID 17640750, 19001523].
PLD1 controls expression of IGFBP1 [PMID 17065600]; IL6 [PMID 26763395]; PRL [PMID 17065600]; PTGS2 [PMID 15210717, 17640750].
PLD1 controls production of melanins [PMID 14615486]; prostaglandin E2 [PMID 17640750].
PLD1 has its expression controlled by MIR182 [PMID 34560092]; NOG [PMID 27188386]; TNF [PMID 30547786]; TYR.
PLD1 is affected by (-)-epigallocatechin 3-gallate [PMID 22079256]; 1,2-dichloroethane [PMID 34560092]; 17beta-estradiol [PMID 19619570]; 2,3,7,8-tetrachlorodibenzodioxine [PMID 19619570, 20106945, 21632981, 33387578]; 2,3-Diphosphoglycerate [PMID 16857255]; 2-naphthylamine [PMID 18247414]; 2-palmitoylglycerol [PMID 37199045]; 5-aza-2'-deoxycytidine [PMID 17145863]; 8-Br-cAMP [PMID 17065600]; Arsenic [PMID 25304211]; BKM120 [PMID 36139627]; CGP 52608 [PMID 28238834]; Copper [PMID 30911355]; FR900359 [PMID 37730182]; Glyphosate [PMID 31295307, 35897073]; Goe 6976 [PMID 26763395]; Licochalcone B [PMID 33647349]; N-[2-(4-bromocinnamylamino)ethyl]isoquinoline-5-sulfonamide [PMID 17640750]; N-acetyl-L-cysteine [PMID 17640750]; Nicotine [PMID 18247414]; Resveratrol [PMID 19284563, 23557933]; SB 203580 [PMID 26763395]; aflatoxin B1 [PMID 21641981]; all-trans-retinoic acid [PMID 16249480, 21934132, 33167477]; aristolochic acid A [PMID 33212167].
PLD1 is affected by benzo[a]pyrene [PMID 17879257, 18247414, 23735875, 26238291, 27901495]; benzo[a]pyrene diol epoxide I [PMID 26238291]; bis(2-ethylhexyl) phthalate [PMID 31163220]; bisphenol A [PMID 20678512, 25181051, 28505145, 29275510, 30816183, 30951980 and 1 more]; caffeine [PMID 35688186]; chelator [PMID 30911355]; cisplatin [PMID 30871063]; cobalt dichloride [PMID 17640750]; copper(II) sulfate [PMID 19549813]; crocidolite asbestos [PMID 17331233]; cyclosporin A [PMID 20106945, 25562108]; dorsomorphin [PMID 27188386]; doxorubicin [PMID 29803840]; entinostat [PMID 27188386]; formaldehyde [PMID 23649840]; hexadecanoic acid [PMID 30547786]; hydrogen peroxide [PMID 20044591, 34581912]; hydroquinone [PMID 31256213]; lithium chloride [PMID 23527032]; metformin [PMID 32589349]; methyl methanesulfonate [PMID 23649840]; methylarsonous acid [PMID 23487506]; methylisothiazolinone [PMID 31629900]; mifepristone [PMID 17584828]; oleic acid [PMID 30547786].
PLD1 is affected by paracetamol [PMID 21420995]; perfluorohexanesulfonic acid [PMID 25812627]; perfluorononanoic acid [PMID 25812627, 32588087]; perfluorooctane-1-sulfonic acid [PMID 25812627]; phenylarsine oxide [PMID 26763395]; phenylmercury acetate [PMID 26272509, 27188386]; phosphatidic acid [PMID 16857255]; pinostrobin [PMID 37164308]; pioglitazone [PMID 32589349]; potassium chromate [PMID 22079256]; quercetin [PMID 21632981, 21867678]; reactive oxygen species [PMID 17640750]; rottlerin [PMID 17640750]; sodium arsenite [PMID 20371982, 28595984, 34032870]; sodium dodecyl sulfate [PMID 31734321]; sotorasib [PMID 36139627]; sulforaphane [PMID 31838189]; testosterone [PMID 19693291, 33359661]; trametinib [PMID 36139627]; trichostatin A [PMID 24935251, 26238599]; troglitazone [PMID 19140230]; valproic acid [PMID 17963808, 23179753, 24383497, 24935251, 25979313, 26238599 and 3 more]; vorinostat [PMID 26238599].
PLD1 is in a complex with MIR182; RORA.